Cycloartenol synthase (CAS1, UniProt P38605)

Organism: Arabidopsis thaliana
EC: 5.4.99.8

Function:
Converts oxidosqualene to cycloartenol and 1% parkeol. Involved in plastid biogenesis. Essential for the male gametophyte function.

Reactions catalysed:
(S)-2,3-Epoxysqualene => Cycloartenol